FZD9 (Homo sapiens): relations recorded in Comparative Toxicogenomics Database
Pathway Commons computed the links between genes from records about chemicals. Many just mean that two genes share a chemical or a treatment in the cited papers.

FZD9 has its expression controlled by INS [PMID 28628672].
FZD9 is affected by 17beta-estradiol [PMID 31614463]; 2,2',4,4',5,5'-hexachlorobiphenyl [PMID 23146750]; 2,2',4,4'-Tetrabromodiphenyl ether [PMID 23146750, 25614096]; 2-palmitoylglycerol [PMID 37199045]; 3,3',4,4',5-pentachlorobiphenyl [PMID 23146750]; 3-isobutyl-1-methyl-7H-xanthine [PMID 28628672]; FR900359 [PMID 37730182]; N(alpha)-methyl-L-tryptophan [PMID 31054353]; acrylamide [PMID 32763439]; benzo[a]pyrene [PMID 21714911]; bisphenol A [PMID 23146750, 25181051, 28628672, 30245210]; dexamethasone [PMID 28628672]; fonofos [PMID 22847954]; indometacin [PMID 28628672]; mifepristone [PMID 17584828]; niclosamide [PMID 22576131]; paracetamol [PMID 26690555, 33387578]; parathion [PMID 22847954]; perfluorooctanoic acid [PMID 23146750]; sunitinib [PMID 31533062]; terbufos [PMID 22847954]; urethane [PMID 28818685]; valproic acid [PMID 29154799].